Pathway figure: Targeting p53 via JNK Pathway: A Novel Role of RITA for Apoptotic Signaling in Multiple Myeloma
Paper: Targeting p53 via JNK Pathway: A Novel Role of RITA for Apoptotic Signaling in Multiple Myeloma. Manujendra N. Saha, et al. PLoS One. 2012;7(1):e30215. PMC3262803, Figure 8
Text mining of the figure suggests these Homo sapiens genes: PARP15, TNKS2, TNKS, PARP1, PARP4, TP53, PARP10, PARP3, TIPARP, PARP12, MAPK9, PARP16, PARP9, MAPK10, PARP14, MAP3K5, MAP2K4, PARP2, PARP8, PARP11, MAPK8, JUN, PARP6

Caption: RITA induces the activation of p53 through c-Jun/JNK signaling pathway by inducing phosphorylation of ASK1-MKK-4 and c-Jun which in turn induces apoptosis by up-regulation of p53 and Noxa; downregulation of Mcl-1, and cleavage of caspase-8, caspase-3 and PARP. Pharmacological (SP600125) or genetic inhibition (JNK siRNA) of activation of c-Jun inhibits RITA-induced activation of p53 and attenuate apoptosis induction by RITA. In addition, treatment of MM cells with p53-transcriptional inhibitor, PFT-α or p53 siRNA abrogates RITA-induced activation of c-Jun and induction of apoptosis. These results suggest the presence of a positive feedback loop between p53 and JNK. Depending on the cellular context, p53 can be directly activated by JNK, although the mechanism is not clear.
